FNIP2
Type: protein
Organism: Homo sapiens
Identifier: Q9P278
Protein name: Folliculin-interacting protein 2

Targets:
FNIP2 down-regulates the activity of HSP90AA1 by binding. PMID 27353360
FNIP2 down-regulates the activity of HSP90AB1 by binding. PMID 27353360